risarestat
Rattus norvegicus, Comparative Toxicogenomics Database, MeSH C051003

Effects on cell and tissue processes:
- risarestat inhibits the reaction [Triiodothyronine results in increased positive regulation of DNA-binding transcription factor activity], in Pituitary Gland, Cell Line, Tumor (PMID 31566444)
